Nuclear pore complex
Organism: Saccharomyces cerevisiae S288C
Complex Portal accession: CPX-824
Also called: Nuclear pore; NPC; yNPC

The nuclear pore complex (NPC) is a large assembly embedded in the nuclear envelope of eukaryotic cells. The yeast nucleus contains approximately 200 NPCs per cell and as the sole site of macromolecular traffic between the nucleus and cytoplasm, the complex provides an important control point for the regulation of gene expression. Inert polymers and small proteins less than 9 nm in diameter or less than 30-40 kDa in mass can freely diffuse through the NPC, larger particles traverse the NPC by a facilitated mechanism with the structure able to expand radially to accommodate the passage of larger particles. The nuclear basket subunits play an active role in transcription, transcriptional memory and chromatin organization by recruiting members of the transcription machinery to the nuclear side of the NCP.

Properties: The nuclear pore complex has a hollow cylindrical shape with eight-fold rotational symmetry along the axis perpendicular to the nuclear envelope with dimensions of 96 nm diameter by 35 nm high in yeast. The nucleoporin proteins (NUPs) assemble into several sub-complexes that form higher-order structures called spokes. Eight spokes assemble into larger modules: coaxial outer and inner rings form a symmetric core scaffold, which is connected to a membrane ring, a nuclear basket and cytoplasmic RNA export complexes. Each of the constituent proteins is present in 8-56 copies, with a total of 552 proteins in yeast. The scaffold surrounds a central channel that is formed in part by multiple intrinsically disordered Phe-Gly (FG) repeat motifs that extend from nucleoporins termed FG NUPs. These FG motifs mediate selective nucleocytoplasmic transport through specific interactions with nuclear transport factors, which carry their cognate macromolecular cargoes. There are a total of 32 repeating Y subcomplexes consisting of 7 subunits, NUP133, NUP84, NUP85, NUP120, NUP145C, SEC13 and SEH1. They are arranged in four rings of 8 subcomplexes, 2 rings each making up the main components of the nuclear and cytoplasmic rings (NR, CR). Within each CR and NR, there are 2 rings of 8, the inner and outer rings. The inner ring complex (IRC) consists at least of NUP157, NUP170, NUP188 and NUP192. Anchored to the IRC inside the pore is a FG-NUP-enriched subcomplex composed of NSP1, NIC96, NUP49 and NUP57. The inner ring harbours the central transport channel and diffusion barrier of the NPC, preventing macromolecules larger than 30-40 kDa from freely diffusing across the nuclear envelope. GLE1, GLE2, NUP42, NUP116 and subcomplex NSP1-NUP82-NUP159-DYN2 localize to the cytoplasmic side and contribute to the cytoplasmic filaments, whereas NUP1, NUP2, NUP60, MLP1 and MLP2 localize to the nuclear side and form the nuclear basket. Nup100 and NUP145N may occur on the cytoplasmic and nuclear side while NSP1 may occur on the cytoplasmic side and the inner channel. NDC1, NUP53, ASM4 (NUP59), POM34 and POM152 are transmembrane NUPs forming the membrane ring subcomplex. MW ~52MDa.

Gene Ontology: nuclear pore (GO:0005643); nuclear envelope (GO:0005635); nucleocytoplasmic transport (GO:0006913)

Components:
1. NSP1 (Nucleoporin NSP1, UniProt P14907)
2. NUP1 (Nucleoporin NUP1, UniProt P20676)
3. NUP2 (Nucleoporin NUP2, UniProt P32499)
4. NDC1 (Nucleoporin NDC1, UniProt P32500)
5. NIC96 (Nucleoporin NIC96, UniProt P34077)
6. NUP120 (Nucleoporin NUP120, UniProt P35729)
7. NUP133 (Nucleoporin NUP133, UniProt P36161)
8. NUP170 (Nucleoporin NUP170, UniProt P38181)
9. POM152 (Nucleoporin POM152, UniProt P39685)
10. NUP60 (Nucleoporin NUP60, UniProt P39705)
11. NUP157 (Nucleoporin NUP157, UniProt P40064)
12. GLE2 (mRNA export factor GLE2, UniProt P40066)
13. NUP82 (Nucleoporin NUP82, UniProt P40368)
14. MLP2 (Protein MLP2, UniProt P40457)
15. NUP159 (Nucleoporin NUP159, UniProt P40477)
16. NUP85 (Nucleoporin NUP85, UniProt P46673)
17. NUP192 (Nucleoporin NUP192, UniProt P47054)
18. NUP57 (Nucleoporin NUP57, UniProt P48837)
19. NUP42 (Nucleoporin NUP42, UniProt P49686)
20. NUP145 processed chain (Nucleoporin NUP145, UniProt P49687-PRO_0000019927)
21. NUP145 processed chain (Nucleoporin NUP145, UniProt P49687-PRO_0000019928)
22. NUP188 (Nucleoporin NUP188, UniProt P52593)
23. NUP84 (Nucleoporin NUP84, UniProt P52891)
24. SEH1 (Nucleoporin SEH1, UniProt P53011)
25. NUP49 (Nucleoporin NUP49/NSP49, UniProt Q02199)
26. MLP1 (Protein MLP1, UniProt Q02455)
27. NUP100 (Nucleoporin NUP100/NSP100, UniProt Q02629)
28. NUP116 (Nucleoporin NUP116/NSP116, UniProt Q02630)
29. DYN2 (Dynein light chain 1, cytoplasmic, UniProt Q02647)
30. NUP53 (Nucleoporin NUP53, UniProt Q03790)
31. SEC13 (Protein transport protein SEC13, UniProt Q04491)
32. ASM4 (Nucleoporin ASM4, UniProt Q05166)
33. GLE1 (mRNA export factor GLE1, UniProt Q12315)
34. POM34 (Nucleoporin POM34, UniProt Q12445)

EMDB maps: EMD-7321
Evidence: biological system reconstruction evidence based on inference from background scientific knowledge used in manual assertion (ECO:0005547)
References: PMID 27999437, PMID 11574060, PMID 17440484, PMID 29539637